malate dehydrogenase (oxaloacetate-decarboxylating)(NADP+)
KEGG ortholog K00029
Symbol: maeB
EC: 1.1.1.40

## Reactions catalysed
  (S)-Malate + NADP+ <=> Pyruvate + CO2 + NADPH + H+ (R00216)

## Pathways
  Pyruvate metabolism (map00620)
  Carbon fixation in photosynthetic organisms (map00710)
  Metabolic pathways (map01100)
  Microbial metabolism in diverse environments (map01120)
  Carbon metabolism (map01200)
  PPAR signaling pathway (map03320)

## Modules
  CAM (Crassulacean acid metabolism), light (M00169)
  C4-dicarboxylic acid cycle, NADP - malic enzyme type (M00172)

## Functional classification
  Enzymes > 1. Oxidoreductases > 1.1  Acting on the CH-OH group of donors > 1.1.1  With NAD+ or NADP+ as acceptor > 1.1.1.40  malate dehydrogenase (oxaloacetate-decarboxylating) (NADP+)

## Genes in model organisms
  Homo sapiens (human): ME3, ME1
  Mus musculus (house mouse): Me3, Me1
  Drosophila melanogaster (fruit fly): Men, Men-b, CG7848, Menl-1, Menl-2
  Caenorhabditis elegans (nematode): men-1
  Arabidopsis thaliana (thale cress): NADP-ME4, NADP-ME1, NADP-ME2, NADP-ME3
  Escherichia coli K-12 MG1655: maeB
  Rattus norvegicus (rat): Me1, Me3
  Danio rerio (zebrafish): me3, me1
  Oryza sativa japonica (Japanese rice): NADP-ME2, 4326552, ME6, 4338007
  Pseudomonas aeruginosa PAO1: PA5046

## Cross-references
  COG: COG0280 COG0281
  GO: 0004473
